The main biosynthetic pathway of saturated (SFAs) and monounsaturated (MUFAs) fatty acids
Functional lipidomics in patients on home parenteral nutrition: Effect of lipid emulsions. Loris Pironi, et al. World J Gastroenterol. 2017 Jul 7;23(25):4604-4614. PMC5504376, F1
